EC 2.3.1.15: glycerol-3-phosphate 1-O-acyltransferase (BRENDA) (part 2 of 8)
Reaction: acyl-CoA + sn-glycerol 3-phosphate = CoA + 1-acyl-sn-glycerol 3-phosphate

Coleman, R.A. Hepatic sn-glycerol-3-phosphate acyltransferases: effect of monoacylglycerol analogs on mitochondrial and microsomal activities (1988), Biochim. Biophys. Acta, 963, 367-374.
Organisms: Rattus norvegicus
Protein: female
Substrates and products: palmitoyl-CoA + sn-glycerol 3-phosphate -> CoA + 1-palmitoyl-sn-glycerol 3-phosphate
Inhibitors (-): 1-monooleoylglycerol (mechanism); 1-monooleoylglycerol 3-phosphate (non-competitive, mitochondrial isozyme); 1-monooleoylglycerol amide (mechanism); 1-monooleoylglycerol ester (mechanism); 2-monooleoylglycerol (mechanism); 2-monooleoylglycerol amide (mechanism); 2-monooleoylglycerol ether (mechanism); microsomal isozyme, not inhibited by sn-1,2-diolein, 1,2-dioleoylglycerol ether, dioleoylphosphatidic acid; N-ethylmaleimide; sn-2-monooleoylglycerol; sn-2-monooleoylglycerol amide
Ki: 0.036 mM for 1-monooleoylglycerol ester (microsomal enzyme); 0.05 mM for 1-monooleoylglycerol ester (mitochondrial enzyme); 0.055 mM for 1-monooleoylglycerol 3-phosphate (microsomal enzyme); 0.06 mM for 1-monooleoylglycerol (mitochondrial enzyme); 0.063 mM for sn-2-monooleoylglycerol (mitochondrial enzyme); 0.067 mM for 1-monooleoylglycerol (microsomal enzyme); 0.082 mM for sn-2-monooleoylglycerol ether (microsomal enzyme); 0.093 mM for sn-2-monooleoylglycerol ether (mitochondrial enzyme); 0.095 mM for 1-monooleoylglycerol amide (microsomal enzyme); 0.096 mM for sn-2-monooleoylglycerol (microsomal enzyme); 0.475 mM for sn-2-monooleoylglycerol amide (microsomal enzyme)
Localisation: microsome; mitochondrion
Storage: 4°C, unstable, microsomal enzyme

Datta, N.S.; Hajra, A.K. Does microsomal glycerophosphate acyltransferase also catalyze the acylation of dihydroxyacetone phosphate? (1984), FEBS Lett., 176, 264-268.
Organisms: Rattus norvegicus, Rattus norvegicus Sprague-Dawley
Protein: male; Sprague-Dawley strain [Rattus norvegicus]; Sprague-Dawley strain [Rattus norvegicus Sprague-Dawley]
Substrates and products: palmitoyl-CoA + sn-glycerol 3-phosphate -> CoA + 1-palmitoyl-sn-glycerol 3-phosphate [Rattus norvegicus, Rattus norvegicus Sprague-Dawley]
Inhibitors (-): N-ethylmaleimide [Rattus norvegicus]; Triton X-100 [Rattus norvegicus]
Localisation: microsome [Rattus norvegicus]
pH range: 6.6-8.6 (approx. half-maximal activity at pH 6.6 and 8.6) [Rattus norvegicus]
Names used: enzyme not identical with EC 2.3.1.42 [Rattus norvegicus]

Okuyama, H.; Yamada, K.; Kameyama, Y.; Ikezawa, H.; Fukushima, H.; Nozawa, Y. Studies on lipid metabolism in Tetrahymena pyriformis: properties of acyltransferase systems (1977), Arch. Biochem. Biophys., 178, 319-326.
Organisms: Tetrahymena pyriformis, Tetrahymena pyriformis WH-14
Protein: WH-14, ciliated protozoon [Tetrahymena pyriformis]
Substrates and products: acyl-CoA + sn-glycerol 3-phosphate -> CoA + 1-acyl-sn-glycerol 3-phosphate (saturated and unsaturated acyl-CoAs are substrates) [Tetrahymena pyriformis, Tetrahymena pyriformis WH-14]; linoleoyl-CoA + sn-glycerol 3-phosphate -> CoA + 1-linoleoyl-sn-glycerol 3-phosphate [Tetrahymena pyriformis, Tetrahymena pyriformis WH-14]; myristoyl-CoA + sn-glycerol 3-phosphate -> CoA + 1-myristoyl-sn-glycerol 3-phosphate (i.e. tetradecanoyl-CoA) [Tetrahymena pyriformis, Tetrahymena pyriformis WH-14]; oleoyl-CoA + sn-glycerol 3-phosphate -> CoA + 1-oleoyl-sn-glycerol 3-phosphate [Tetrahymena pyriformis, Tetrahymena pyriformis WH-14]; palmitoyl-CoA + sn-glycerol 3-phosphate -> CoA + 1-palmitoyl-sn-glycerol 3-phosphate [Tetrahymena pyriformis, Tetrahymena pyriformis WH-14]
Localisation: microsome [Tetrahymena pyriformis]

Schlossman, D.M.; Bell, R.M. Glycerolipid biosynthesis in Saccharomyces cerevisiae: sn-glycerol-3-phosphate and dihydroxyacetone phosphate acyltransferase activities (1978), J. Bacteriol., 133, 1368-1376.
Organisms: Saccharomyces cerevisiae
Protein: S288c
Substrates and products: acyl-CoA + sn-glycerol 3-phosphate -> CoA + 1-acyl-sn-glycerol 3-phosphate (enzyme has both 3-glycerophosphate acyltransferase and dihydroxyacetonephosphate acyltransferase activity); myristoyl-CoA + sn-glycerol 3-phosphate -> CoA + 1-myristoyl-sn-glycerol 3-phosphate (i.e. tetradecanoyl-CoA); n-dodecanoyl-CoA + sn-glycerol 3-phosphate -> CoA + 1-n-dodecanoyl-sn-glycerol 3-phosphate (i.e. lauroyl-CoA, poor substrate); oleoyl-CoA + sn-glycerol 3-phosphate -> CoA + 1-oleoyl-sn-glycerol 3-phosphate; palmitoyl-CoA + sn-glycerol 3-phosphate -> CoA + 1-palmitoyl-sn-glycerol 3-phosphate (i.e. n-hexadecanoyl-CoA, best substrate)
Activators (+): Triton X-100 (i.e. octylphenoxy polyethoxyethanol, slight stimulation at 0.1 mg/ml)
Inhibitors (-): deoxycholate (above 0.35 mg/ml); dihydroxyacetone phosphate; N-ethylmaleimide (0.4 mM, 60% inhibition after 10 min); palmitoyl-CoA (0.08 mM); Triton X-100 (strong, above 0.15 mg/ml); Trypsin (0.06 mg/ml, 80% inhibition after 10 min)
Ki: 0.54 mM for dihydroxyacetone phosphate
KM: 0.03 mM for sn-glycerol 3-phosphate
pH optimum: 6.6-7; 7 (50% of maximal activity at pH 7.4)
pH range: 6.6-8.9 (maximal activity at pH 6.6, approx. 30% of maximal activity at pH 8.9)
Storage: -15°C, 3-5 mg/ml protein, membrane preparation, at least 2 months
Names used: enzyme may be identical with EC 2.3.1.42

Green, P.R.; Merrill, A.H.; Bell, R.M. Membrane phospholipid synthesis in Escherichia coli. Purification, reconstitution, and characterization of sn-glycerol-3-phosphate acyltransferase (1981), J. Biol. Chem., 256, 11151-11159.
Organisms: Escherichia coli
Protein: overproducing strains VL3/pVL1, contains hybrid plasmid bearing plsB structural gene and VL3/plB3-4
Substrates and products: acyl-CoA + sn-glycerol 3-phosphate -> CoA + 1-acyl-sn-glycerol 3-phosphate (exclusively acylates glycerol 3-phosphate at the C-1-position); acyl-[acyl-carrier protein] + sn-glycerol 3-phosphate -> acyl-carrier protein + 1-acyl-sn-glycerol 3-phosphate; cis-vaccenoyl-CoA + sn-glycerol 3-phosphate -> CoA + cis-vaccenoyl-sn-glycerol 3-phosphate; cis-vaccenoyl-[acyl-carrier protein] + sn-glycerol 3-phosphate -> acyl-carrier protein + 1-cis-vaccenoyl-sn-glycerol 3-phosphate; myristoyl-CoA + sn-glycerol 3-phosphate -> CoA + 1-myristoyl-sn-glycerol 3-phosphate (i.e. tetradecanoyl-CoA); n-dodecanoyl-CoA + sn-glycerol 3-phosphate -> CoA + 1-n-dodecanoyl-sn-glycerol 3-phosphate; oleoyl-CoA + sn-glycerol 3-phosphate -> CoA + 1-oleoyl-sn-glycerol 3-phosphate; palmitoleoyl-CoA + sn-glycerol 3-phosphate -> CoA + 1-palmitoleoyl-sn-glycerol 3-phosphate; palmitoyl-CoA + sn-glycerol 3-phosphate -> CoA + 1-palmitoyl-sn-glycerol 3-phosphate; palmitoyl-[acyl carrier protein] + sn-glycerol 3-phosphate -> holo-[acyl-carrier protein] + 1-palmitoylglycerol 3-phosphate; palmitoyl-[acyl-carrier protein] + sn-glycerol 3-phosphate -> acyl-carrier protein + 1-palmitoyl-sn-glycerol 3-phosphate; stearoyl-CoA + sn-glycerol 3-phosphate -> CoA + 1-stearoyl-sn-glycerol 3-phosphate; undecanoyl-CoA + sn-glycerol 3-phosphate -> CoA + 1-undecanoyl-sn-glycerol 3-phosphate; vaccenoyl-[acyl carrier protein] + sn-glycerol 3-phosphate -> holo-[acyl-carrier protein] + 1-vaccenoylglycerol 3-phosphate
Metals and ions: Ca2+ (inhibitory in the absence of NaCl); KCl (activation at 200 mM); LiCl (activation at 200 mM); Mg2+ (inhibitory in the absence of NaCl); NaCl (activation at 200 mM)
Activators (+): bovine serum albumin (alleviates detergent effect of palmitoyl-CoA); phosphatidylglycerol; Phospholipids (reconstituted activity of Triton X-100-solubilized enzyme, maximal reconstitution at a phospholipid/Triton X-100 ratio of 20/1); Phospholipids (activation, e.g. phosphatidylglycerol and cardiolipin, i.e. diphosphatidyl glycerol, ratio 2/1, protect against inhibition by palmitoyl-CoA)
Inhibitors (-): bovine serum albumin (above 6 mg/ml, at 0.01 mg palmitoyl-CoA depending on palmitoyl-CoA and phospholipid concentration); Ca2+ (in the absence of NaCl); Mg2+ (in the absence of NaCl); palmitoyl-CoA
KM: 0.002 mM for palmitoyl-CoA; 0.005 mM for oleoyl-CoA; 0.015 mM for palmitoyl-[acyl carrier protein]; 0.025 mM for vaccenoyl-[acyl carrier protein]; 0.15 mM for sn-glycerol 3-phosphate (acyl donor palmitoyl-CoA or palmitoyl-ACP)
Specific activity: 2.3-8 µmol/min/mg; 6.8 µmol/min/mg
Localisation: plasma membrane (integral cytoplasmic membrane protein)
Subunits: x * 83000, SDS-PAGE
Molecular weight: amino acid analysis; 83000 Da (x * 83000, SDS-PAGE)
pH optimum: 8.5
Stability: column elution during chromatography causes aggregation leading to irreversible inactivation; phospholipids reconstitute Triton X-100-solubilized enzyme
Storage: -80°C, at least 10 months
Purification: Matrex Gel Red A, octyl-Sepharose CL-4B, hydroxylapatite; Triton X-100-solubilized
Renaturation: reconstitution in dispersed E. coli phospholipids

Kessels, J.M.M.; Van Den Bosch, H. Characterization of reconstituted partially purified glycerophosphate acyltansferase from Escherichia coli (1982), Biochim. Biophys. Acta, 713, 570-580.
Organisms: Escherichia coli
Protein: K-12
Natural substrates and products: acyl-CoA + sn-glycerol 3-phosphate -> CoA + 1-acyl-sn-glycerol 3-phosphate
Substrates and products: acyl-[acyl-carrier protein] + sn-glycerol 3-phosphate -> acyl-carrier protein + 1-acyl-sn-glycerol 3-phosphate; palmitoyl-CoA + sn-glycerol 3-phosphate -> CoA + 1-palmitoyl-sn-glycerol 3-phosphate
Activators (+): phosphatidylglycerol; Phospholipids
Inhibitors (-): Triton X-100; Trypsin
Specific activity: 0.015 µmol/min/mg (reconstituted enzyme)
Localisation: plasma membrane (active site on outside surface)
pH optimum: 9.2 (reconstituted enzyme); 9.5 (membrane-associated enzyme)
pH range: 7.5-9.2 (approx. half-maximal activity at pH 7.5 and 9.2, reconstituted enzyme); 8-9.5 (approx. half-maximal activity at pH 8.0 and 9.5, membrane-associated enzyme)
Temperature optimum: 20 °C (reconstituted enzyme, 2 optima); 30-35 °C (membrane-associated enzyme); 35 °C (reconstituted enzyme, 2 optima)
Temperature range: 10-50 °C (approx. half-maximal activity at 10°C and 50°C); 20-40 °C (approx. half-maximal activity at 20°C and about 70% of maximal activity at 40°C)
Stability: ion exchange chromatography, hydrophobic interaction chromatography, affinity chromatography, gel filtration and isoelectric focusing inactivate enzyme
Storage: -40°C, solubilized enzyme, at least 1 year, no loss of activity
Purification: partial purification
Renaturation: reconstitution in phosphatidylcholine/phosphatidylglycerol, ratio 4:1, vesicles, 90% of active site of the reconstituted enzyme are located at the outside surface; reconstitution in vesicles

Scheideler, M.A.; Bell, R.M. Characterization of active and latent forms of the membrane-associated sn-glycerol-3-phosphate acyltransferase of Escherichia coli (1991), J. Biol. Chem., 266, 14321-14327.
Organisms: Escherichia coli
Protein: overproducing strains VL3/pVL1, contains hybrid plasmid bearing plsB structural gene and VL3/plB3-4; K-12 derivative strains 8, wild-type genotype
Substrates and products: palmitoyl-CoA + sn-glycerol 3-phosphate -> CoA + 1-palmitoyl-sn-glycerol 3-phosphate
Activators (+): bovine serum albumin (activation at 1 mg/ml); Phospholipids
KM: kinetic cooperativity towards glycerol 3-phosphate and palmitoyl-CoA; 0.0046 mM for palmitoyl-CoA (strain 8, reconstituted enzyme); 0.0056 mM for palmitoyl-CoA (strain 8, membrane-associated enzyme); 0.006 mM for palmitoyl-CoA (strain VL3/pVL1 bearing plasmid which overproduces glycerol 3-phosphate acyltransferase, membrane-associated enzyme); 0.0078 mM for palmitoyl-CoA (strain VL3/pLB3-4 bearing plasmid which overproduces glycerol 3-phosphate acyltransferase, membrane-associated enzyme); 0.012 mM for palmitoyl-CoA (strain VL3/pVL1 bearing plasmid which overproduces glycerol 3-phosphate acyltransferase, reconstituted enzyme); 0.017 mM for palmitoyl-CoA (strain VL3/pLB3-4 bearing plasmid which overproduces glycerol 3-phosphate acyltransferase, reconstituted enzyme); 0.102 mM for sn-glycerol 3-phosphate (strain VL3/pVL1 bearing plasmid which overproduces glycerol 3-phosphate acyltransferase, membrane-associated enzyme); 0.105 mM for sn-glycerol 3-phosphate (strain 8, membrane-associated enzyme); 0.108 mM for sn-glycerol 3-phosphate (strain VL3/pLB3-4 bearing plasmid which overproduces glycerol 3-phosphate acyltransferase, membrane-associated enzyme); 0.79 mM for sn-glycerol 3-phosphate (strain 8, reconstituted enzyme); 0.92 mM for sn-glycerol 3-phosphate (strain VL3/pVL1 bearing plasmid which overproduces glycerol 3-phosphate acyltransferase, reconstituted enzyme); 1.1 mM for sn-glycerol 3-phosphate (strain VL3/pLB3-4 bearing plasmid which overproduces glycerol 3-phosphate acyltransferase, reconstituted enzyme)
Specific activity: 3-4 µmol/min/mg (reconstituted enzyme)
Localisation: plasma membrane
Subunits: monomer or oligomer, depending on Triton X-100 concentration
Molecular weight: different molecular masses depending on Triton X-100 concentration; 88000 Da (gel filtration)
Purification: partial purification
Renaturation: reconstitution in cardiolipin vesicles; reconstitution in vesicles

Scheideler, M.A.; Bell, R.M. Efficiency of reconstitution of the membrane-associated sn-glycerol 3-phosphate acyltransferase of Escherichia coli (1986), J. Biol. Chem., 261, 10990-10995.
Organisms: Escherichia coli
Protein: overproducing strains VL3/pVL1, contains hybrid plasmid bearing plsB structural gene and VL3/plB3-4; K-12 derivative strains 8, wild-type genotype
Substrates and products: palmitoyl-CoA + sn-glycerol 3-phosphate -> CoA + 1-palmitoyl-sn-glycerol 3-phosphate
Activators (+): Phospholipids (solubilization and reconstitution in phospholipids activates latent glycerol 3-phosphate activity)
Specific activity: 0.0125 µmol/min/mg (strain 8); 0.126 µmol/min/mg (strain VL3/pVL1); 0.32 µmol/min/mg (strain VL3/plB3-4)
Localisation: plasma membrane
Molecular weight: peptide mapping
Purification: partial purification

Kessels, J.M.M.; Ousen, H.; Van Den Bosch, H. Studies on reconstituted partially purified glycerophosphate acyltransferase from Escherichia coli (1984), Eur. J. Biochem., 138, 543-549.
Organisms: Escherichia coli
Protein: K-12
Reaction and mechanism: an acyl-CoA + sn-glycerol 3-phosphate = CoA + a 1-acyl-sn-glycerol 3-phosphate (mechanism)
Substrates and products: acyl-CoA + sn-glycerol 3-phosphate -> CoA + 1-acyl-sn-glycerol 3-phosphate (temperature-dependent specificity of reconstituted enzyme); acyl-CoA + sn-glycerol 3-phosphate -> CoA + 1-acyl-sn-glycerol 3-phosphate (saturated acyl-CoAs preferred); oleoyl-CoA + sn-glycerol 3-phosphate -> CoA + 1-oleoyl-sn-glycerol 3-phosphate; palmitoyl-CoA + sn-glycerol 3-phosphate -> CoA + 1-palmitoyl-sn-glycerol 3-phosphate (i.e. n-hexadecanoyl-CoA, best substrate)
Activators (+): Phospholipids
Inhibitors (-): Monoacylglycerophosphate
Localisation: mitochondrial inner membrane; plasma membrane
Temperature optimum: 30 °C (reconstituted enzyme)
Purification: solubilized; solubilized, by non-ionic detergents and reconstituted in unilamellar phospholipid vesicles
Renaturation: reconstitution in phosphatidylcholine/phosphatidylglycerol, ratio 4:1, vesicles, 90% of active site of the reconstituted enzyme are located at the outside surface

Kito, M.; Ishinaga, M.; Nishihara, M. Function of phospholipids on the regulatory properties of solubilized and membrane-bound sn-glycerol-3-phosphate acyltransferase of Escherichia coli (1978), Biochim. Biophys. Acta, 529, 237-249.
Organisms: Escherichia coli, Escherichia coli B / ATCC 11303
Protein: B [Escherichia coli, Escherichia coli B / ATCC 11303]
Substrates and products: cis-vaccenoyl-CoA + sn-glycerol 3-phosphate -> CoA + cis-vaccenoyl-sn-glycerol 3-phosphate [Escherichia coli, Escherichia coli B / ATCC 11303]; palmitoyl-CoA + sn-glycerol 3-phosphate -> CoA + 1-palmitoyl-sn-glycerol 3-phosphate (i.e. n-hexadecanoyl-CoA, best substrate) [Escherichia coli, Escherichia coli B / ATCC 11303]
Activators (+): not activated by 1,2-diacyl glycerol 3-phosphate [Escherichia coli]; phosphatidylglycerol (1.5 mM, 30-40fold activation of solubilized enzyme, inhibiton above) [Escherichia coli]
Inhibitors (-): cis-vaccenoyl-CoA [Escherichia coli]; phosphatidylethanolamine (1,2-unsaturated species) [Escherichia coli]; phosphatidylglycerol (above 1.5 mM, activation below) [Escherichia coli]
KM: 0.0056 mM for palmitoyl-CoA (strain 8, membrane-associated enzyme) [Escherichia coli]; 0.006 mM for palmitoyl-CoA (strain VL3/pVL1 bearing plasmid which overproduces glycerol 3-phosphate acyltransferase, membrane-associated enzyme) [Escherichia coli]; 0.0078 mM for palmitoyl-CoA (strain VL3/pLB3-4 bearing plasmid which overproduces glycerol 3-phosphate acyltransferase, membrane-associated enzyme) [Escherichia coli]; 0.102 mM for sn-glycerol 3-phosphate (strain VL3/pVL1 bearing plasmid which overproduces glycerol 3-phosphate acyltransferase, membrane-associated enzyme) [Escherichia coli]; 0.105 mM for sn-glycerol 3-phosphate (strain 8, membrane-associated enzyme) [Escherichia coli]; 0.108 mM for sn-glycerol 3-phosphate (strain VL3/pLB3-4 bearing plasmid which overproduces glycerol 3-phosphate acyltransferase, membrane-associated enzyme) [Escherichia coli]; 0.156 mM for sn-glycerol 3-phosphate (membrane-bound enzyme) [Escherichia coli]; 3 mM for sn-glycerol 3-phosphate (solubilized enzyme in the presence of phosphatidylglycerol) [Escherichia coli]; 3-3.2 mM for sn-glycerol 3-phosphate (reconstituted enzyme) [Escherichia coli]
Localisation: plasma membrane [Escherichia coli]
Purification: solubilized [Escherichia coli]

Negrel, R.; Ailhaud, G.; Mutaftschiev, S. Comparative inhibition studies of the phosphotransferase and glycerophosphate acylation systems in membrane vesicles of Escherichia coli (1973), Biochim. Biophys. Acta, 291, 635-649.
Organisms: Escherichia coli, Escherichia coli ML 308-225
Protein: i-z-y+ [Escherichia coli, Escherichia coli ML 308-225]
Substrates and products: palmitoyl-CoA + sn-glycerol 3-phosphate -> CoA + 1-palmitoyl-sn-glycerol 3-phosphate [Escherichia coli, Escherichia coli ML 308-225]
Inhibitors (-): 5,5'-dithiobis(2-nitro-benzoate) (0.15mM, 90% inhibition in sonicated vesicles) [Escherichia coli]; acetanhydride [Escherichia coli]; diisopropylfluorophosphate (weak inhibition) [Escherichia coli]; N-ethylmaleimide (10 mM, 65% inhibition in sonicated vesicles, 2 mM, 93% inhibition in vesicles treated with 0.3% toluene) [Escherichia coli]; p-chloromercuribenzoate (10 mM, 88% inhibition in sonicated vesicles, 1 mM, 98% inhibition in vesicles treated with 0.3% toluene, 2-mercaptoethanol partially restores activity, not inhibited by p-chloromercuriphenylsulfonic acid) [Escherichia coli]
Localisation: plasma membrane (deeply located in the membrane) [Escherichia coli]

Kito, M.; Aibara, S.; Hasegawa, K.; Hata, T. Inhibition of L-glycerol 3-phosphate acyltransferase from Escherichia coli by cis-9,10-methylenehexadecanoic acid (1972), J. Biochem., 71, 99-105.
Organisms: Escherichia coli, Escherichia coli B / ATCC 11303
Protein: B [Escherichia coli, Escherichia coli B / ATCC 11303]
Substrates and products: palmitoyl-CoA + sn-glycerol 3-phosphate -> CoA + 1-palmitoyl-sn-glycerol 3-phosphate [Escherichia coli, Escherichia coli B / ATCC 11303]
Inhibitors (-): cis-9,10-Methylenehexadecanoic acid (0.15 mM, 50% inhibition, non-competitive to glycerol 3-phosphate, synergism with oleate, palmitoleate or cis-vaccenate) [Escherichia coli]; cis-vaccenate (0.45 mM, 50% inhibition, synergism with cis-9,10-methylenehexadecanoic acid) [Escherichia coli]; not inhibited by palmitate, elaidate, trans-vaccenate [Escherichia coli]; oleate (0.31 mM, 50% inhibition, synergism with cis-9,10-methylenehexadecanoic acid) [Escherichia coli]; palmitoleate (0.31 mM, 50% inhibition, synergism with cis-9,10-methylenehexadecanoic acid) [Escherichia coli]
Localisation: plasma membrane [Escherichia coli]
pH optimum: 8.3 [Escherichia coli]
pH range: 7-8.6 (approx. half-maximal activity at pH 7.0 and 8.6) [Escherichia coli]

Ishinaga, M.; Nishihara, M.; Kito, M. Purification and positional specificity of sn-glycerol-3-phosphate acyltransferase from Escherichia coli membranes (1976), Biochim. Biophys. Acta, 450, 269-272.
Organisms: Escherichia coli, Escherichia coli B / ATCC 11303
Protein: K-12; B [Escherichia coli]; B [Escherichia coli B / ATCC 11303]
Substrates and products: acyl-CoA + sn-glycerol 3-phosphate -> CoA + 1-acyl-sn-glycerol 3-phosphate (saturated and unsaturated acyl-CoAs are substrates) [Escherichia coli, Escherichia coli B / ATCC 11303]; acyl-CoA + sn-glycerol 3-phosphate -> CoA + 1-acyl-sn-glycerol 3-phosphate (exclusively acylates glycerol 3-phosphate at the C-1-position) [Escherichia coli, Escherichia coli B / ATCC 11303]; cis-vaccenoyl-CoA + sn-glycerol 3-phosphate -> CoA + cis-vaccenoyl-sn-glycerol 3-phosphate [Escherichia coli, Escherichia coli B / ATCC 11303]; palmitoyl-CoA + sn-glycerol 3-phosphate -> CoA + 1-palmitoyl-sn-glycerol 3-phosphate [Escherichia coli, Escherichia coli B / ATCC 11303]
Activators (+): phosphatidylglycerol (required for activation and stabilization) [Escherichia coli]
Localisation: plasma membrane [Escherichia coli]
Stability: phosphatidylglycerol stabilizes [Escherichia coli]
Storage: -20°C, at least a few weeks [Escherichia coli]
Purification: affinity chromatography on 6-phosphogluconic acid-Sepharose 4B [Escherichia coli]

Snider, M.D.; Kennedy, E.P. Partial purification of glycerophosphate acyltransferase from Escherichia coli (1977), J. Bacteriol., 130, 1072-1083.
Organisms: Escherichia coli, Escherichia coli 8
Protein: K-12; K-12 derivative strains 8, wild-type genotype; A324 and 205; overproducing mutants CV15, lsA-genotype and BB 26-36, plsB-genotype [Escherichia coli]; overproducing mutants CV15, lsA-genotype and BB 26-36, plsB-genotype [Escherichia coli 8]
Substrates and products: acyl-CoA + sn-glycerol 3-phosphate -> CoA + 1-acyl-sn-glycerol 3-phosphate (exclusively acylates glycerol 3-phosphate at the C-1-position) [Escherichia coli, Escherichia coli 8]; acyl-CoA + sn-glycerol 3-phosphate -> CoA + 1-acyl-sn-glycerol 3-phosphate (saturated acyl-CoAs preferred) [Escherichia coli, Escherichia coli 8]; oleoyl-CoA + sn-glycerol 3-phosphate -> CoA + 1-oleoyl-sn-glycerol 3-phosphate (16% of the reaction rate with palmitoyl-CoA) [Escherichia coli, Escherichia coli 8]; palmitoyl-CoA + sn-glycerol 3-phosphate -> CoA + 1-palmitoyl-sn-glycerol 3-phosphate (4fold better substrate than oleoyl-CoA) [Escherichia coli, Escherichia coli 8]; palmitoyl-CoA + sn-glycerol 3-phosphate -> CoA + 1-palmitoyl-sn-glycerol 3-phosphate (i.e. n-hexadecanoyl-CoA, best substrate) [Escherichia coli, Escherichia coli 8]
Activators (+): phosphatidylethanolamine (seems to be required for optimal activity) [Escherichia coli]; Phospholipids (absolutely required) [Escherichia coli]; Phospholipids (bilayers required for activity: phosphatidylethanolamine/-glycerol, ratio 4/1, phosphatidylethanolamine/cardiolipin, ratio 4/1) [Escherichia coli]
Inhibitors (-): cholate (phospholipids restore activity) [Escherichia coli]; deoxycholate (phospholipids restore activity) [Escherichia coli]; Detergents (e.g. Brij 35, Brij 58, Lubrol 17A-10, phospholipids restore activity) [Escherichia coli]; Triton X-100 (phospholipids restore activity) [Escherichia coli]
KM: 0.56 mM for sn-glycerol 3-phosphate (strain 8) [Escherichia coli]; 3-3.2 mM for sn-glycerol 3-phosphate (strain BB26-36) [Escherichia coli]
Specific activity: 0.105 µmol/min/mg [Escherichia coli]
Localisation: plasma membrane [Escherichia coli]
Stability: 400 mM NaCl or KCl, 5 mM 2-mercaptoethanol, 5 mM MgCl2, stabilize membrane-bound or reconstituted enzyme [Escherichia coli]; glycerol, 20%, stabilizes [Escherichia coli]
Purification: partial purification [Escherichia coli]
Renaturation: reconstitution in phospholipid bilayers [Escherichia coli]

Snider, M.D. sn-Glycero-3-phosphate acyltransferase from Escherichia coli (1981), Methods Enzymol., 71, 546-550.
Organisms: Escherichia coli
Protein: K-12
Substrates and products: acyl-CoA + sn-glycerol 3-phosphate -> CoA + 1-acyl-sn-glycerol 3-phosphate (exclusively acylates glycerol 3-phosphate at the C-1-position); acyl-CoA + sn-glycerol 3-phosphate -> CoA + 1-acyl-sn-glycerol 3-phosphate (dihydroxyacetone phosphate is ineffective as acyl-acceptor); acyl-CoA + sn-glycerol 3-phosphate -> CoA + 1-acyl-sn-glycerol 3-phosphate (saturated acyl-CoAs preferred); acyl-[acyl-carrier protein] + sn-glycerol 3-phosphate -> acyl-carrier protein + 1-acyl-sn-glycerol 3-phosphate; palmitoyl-CoA + sn-glycerol 3-phosphate -> CoA + 1-palmitoyl-sn-glycerol 3-phosphate
Activators (+): Phospholipids (absolutely required); Phospholipids (bilayers required for activity: phosphatidylethanolamine/-glycerol, ratio 4/1, phosphatidylethanolamine/cardiolipin, ratio 4/1)
KM: 0.05 mM for sn-glycerol 3-phosphate (acyl-CoA); 0.07 mM for acyl-ACP
Specific activity: 0.105 µmol/min/mg
Localisation: plasma membrane
pH optimum: 8.5
Stability: 400 mM NaCl or KCl, 5 mM 2-mercaptoethanol, 5 mM MgCl2, stabilize membrane-bound or reconstituted enzyme
Storage: -20°C, at least 6 months
Purification: partial purification
Renaturation: reconstituted at a phospholipid-detergent ratio of 20:1; reconstitution in vesicles

Yamashita, S.; Numa, S. Glycerophosphate acyltransferase from rat liver (1981), Methods Enzymol., 71, 550-554.
Organisms: Rattus norvegicus, Rattus norvegicus Wistar
Protein: male; Wistar strain [Rattus norvegicus]; Wistar strain [Rattus norvegicus Wistar]
Substrates and products: acyl-CoA + sn-glycerol 3-phosphate -> CoA + 1-acyl-sn-glycerol 3-phosphate (exclusively acylates glycerol 3-phosphate at the C-1-position) [Rattus norvegicus, Rattus norvegicus Wistar]; arachidonoyl-CoA + sn-glycerol 3-phosphate -> CoA + 1-arachidonoyl-sn-glycerol 3-phosphate (poor substrate) [Rattus norvegicus]; linoleoyl-CoA + sn-glycerol 3-phosphate -> CoA + 1-linoleoyl-sn-glycerol 3-phosphate (poor substrate) [Rattus norvegicus, Rattus norvegicus Wistar]; oleoyl-CoA + sn-glycerol 3-phosphate -> CoA + 1-oleoyl-sn-glycerol 3-phosphate (poor substrate) [Rattus norvegicus, Rattus norvegicus Wistar]; palmitoyl-CoA + sn-glycerol 3-phosphate -> CoA + 1-palmitoyl-sn-glycerol 3-phosphate (best acyl donor) [Rattus norvegicus, Rattus norvegicus Wistar]; stearoyl-CoA + sn-glycerol 3-phosphate -> CoA + 1-stearoyl-sn-glycerol 3-phosphate [Rattus norvegicus, Rattus norvegicus Wistar]
Metals and ions: Ca2+ [Rattus norvegicus]; Co2+ (at high concentrations) [Rattus norvegicus]; Mg2+ (activation, slightly less than Ca2+) [Rattus norvegicus]; Mn2+ (less effective than Ca2+) [Rattus norvegicus]
Activators (+): phosphatidylcholine [Rattus norvegicus]
Inhibitors (-): 5,5'-dithiobis(2-nitro-benzoate) [Rattus norvegicus]; acyl-CoA (strong substrate inhibition) [Rattus norvegicus]; N-ethylmaleimide [Rattus norvegicus]
KM: 0.2 mM for sn-glycerol 3-phosphate [Rattus norvegicus]
Specific activity: 0.0022 µmol/min/mg [Rattus norvegicus]
Localisation: microsome [Rattus norvegicus]
Source tissue: liver [Rattus norvegicus]
pH optimum: 6.6-9 (both microsomal and mitochondrial enzymes exhibit a broad optimum) [Rattus norvegicus]

Marchand, C.; Lemonde, A.; Beaudoin, A.R. Isolation and properties of a glycerophosphate acylating fraction in the fat body of Schistocerca gregaria (Forskal) (1977), Can. J. Biochem., 55, 1166-1170.
Organisms: Schistocerca gregaria
Protein: african locust, cv. Forskäl, male adult
Substrates and products: acyl-CoA + sn-glycerol 3-phosphate -> CoA + 1-acyl-sn-glycerol 3-phosphate; oleoyl-CoA + sn-glycerol 3-phosphate -> CoA + 1-oleoyl-sn-glycerol 3-phosphate; palmitoyl-CoA + sn-glycerol 3-phosphate -> CoA + 1-palmitoyl-sn-glycerol 3-phosphate
Metals and ions: Mg2+ (1 mM, optimal activity in microsomal fraction)
KM: 0.3-0.5 mM for sn-glycerol 3-phosphate (assay with microsomal fraction)
Localisation: subcellular distribution
Source tissue: fat body
pH optimum: 8.5

Barron, E.J.; Stumpf, P.K. Fat metabolism in higher plants. XIX. The biosynthesis of triglycerides by avocado-mesocarp enzymes (1962), Biochim. Biophys. Acta, 60, 329-337.
Organisms: Persea americana
Protein: avocado, cv. Fuerte
Localisation: microsome; soluble
Source tissue: mesocarp

Scheideler, M.A.; Bell, R.M. Glycerophosphate acyltransferase from Escherichia coli (1992), Methods Enzymol., 209, 55-63.
Organisms: Escherichia coli
Protein: overproducing strains VL3/pVL1, contains hybrid plasmid bearing plsB structural gene and VL3/plB3-4
Natural substrates and products: acyl-CoA + sn-glycerol 3-phosphate -> CoA + 1-acyl-sn-glycerol 3-phosphate (initial step in membrane phospholipid biosynthesis)
Substrates and products: acyl-CoA + sn-glycerol 3-phosphate -> CoA + 1-acyl-sn-glycerol 3-phosphate (dihydroxyacetone phosphate, ethylene glycol phosphate and 1,3-propanediol phosphate can replace glycerol 3-phosphate); acyl-CoA + sn-glycerol 3-phosphate -> CoA + 1-acyl-sn-glycerol 3-phosphate (exclusively acylates glycerol 3-phosphate at the C-1-position); acyl-[acyl-carrier protein] + sn-glycerol 3-phosphate -> acyl-carrier protein + 1-acyl-sn-glycerol 3-phosphate; cis-vaccenoyl-[acyl-carrier protein] + sn-glycerol 3-phosphate -> acyl-carrier protein + 1-cis-vaccenoyl-sn-glycerol 3-phosphate; oleoyl-CoA + sn-glycerol 3-phosphate -> CoA + 1-oleoyl-sn-glycerol 3-phosphate; palmitoyl-CoA + sn-glycerol 3-phosphate -> CoA + 1-palmitoyl-sn-glycerol 3-phosphate; palmitoyl-[acyl-carrier protein] + sn-glycerol 3-phosphate -> acyl-carrier protein + 1-palmitoyl-sn-glycerol 3-phosphate
Metals and ions: not activated by divalent ions
Activators (+): bovine serum albumin (alleviates detergent effect of palmitoyl-CoA); bovine serum albumin (not necessary with acyl-ACP derivatives or mixed micellar samples); bovine serum albumin (alleviates detergent effect of palmitoyl-CoA and oleoyl-CoA); phosphatidylethanolamine (inefficient, pH-dependent); phosphatidylglycerol; Phospholipids (phosphatidylethanolamine/phosphatidylglycerol/cardiolipin, ratio 6/1/1)
Localisation: mitochondrial inner membrane; plasma membrane (cytoplasmic side)
Subunits: membranes of overproducing Escherichia coli strain VL3/pLB3-4 contain predominantly the dimeric form
Storage: -70°C, solubilized, indefinitely stable
Cloning: plsB structural gene encoding glycerol 3-phosphate acyltransferase
Purification: Matrex Gel Red A, octyl-Sepharose CL-4B, hydroxylapatite; solubilized, by non-ionic detergents; solubilized, by non-ionic detergents and reconstituted in unilamellar phospholipid vesicles
Renaturation: reconstituted in phospholipid vesicles containing phosphatidylethanolamine, phosphatidylglycerol and diphosphatidylglecerol in the approx. molar ratio of 6:1:1; reconstitution in cardiolipin/C12E8, i.e. non-ionic detergent, ratio 2:1 mixed micelles; reconstitution in vesicles

Okuyama, H.; Wakil, S.J. Positional specificities of acyl coenzyme A: glycerophosphate and acyl coenzyme A: monoacylglycerophosphate acyltransferases in Escherichia coli (1973), J. Biol. Chem., 248, 5197-5205.
Organisms: Escherichia coli, Escherichia coli B / ATCC 11303
Protein: B [Escherichia coli, Escherichia coli B / ATCC 11303]
Substrates and products: acyl-CoA + sn-glycerol 3-phosphate -> CoA + 1-acyl-sn-glycerol 3-phosphate (exclusively acylates glycerol 3-phosphate at the C-1-position) [Escherichia coli, Escherichia coli B / ATCC 11303]; oleoyl-CoA + sn-glycerol 3-phosphate -> CoA + 1-oleoyl-sn-glycerol 3-phosphate [Escherichia coli, Escherichia coli B / ATCC 11303]; palmitoyl-CoA + sn-glycerol 3-phosphate -> CoA + 1-palmitoyl-sn-glycerol 3-phosphate [Escherichia coli, Escherichia coli B / ATCC 11303]
Localisation: plasma membrane [Escherichia coli]

Okuyama, H.; Yamada, K.; Ikezawa, H.; Wakil, S.J. Factors affecting the acyl selectivities of acyltransferases in Escherichia coli (1976), J. Biol. Chem., 251, 2487-2492.
Organisms: Escherichia coli, Escherichia coli B / ATCC 11303
Protein: B [Escherichia coli, Escherichia coli B / ATCC 11303]
Substrates and products: acyl-CoA + sn-glycerol 3-phosphate -> CoA + 1-acyl-sn-glycerol 3-phosphate (saturated and unsaturated acyl-CoAs are substrates) [Escherichia coli, Escherichia coli B / ATCC 11303]; acyl-CoA + sn-glycerol 3-phosphate -> CoA + 1-acyl-sn-glycerol 3-phosphate (exclusively acylates glycerol 3-phosphate at the C-1-position) [Escherichia coli, Escherichia coli B / ATCC 11303]; myristoyl-CoA + sn-glycerol 3-phosphate -> CoA + 1-myristoyl-sn-glycerol 3-phosphate (i.e. tetradecanoyl-CoA) [Escherichia coli, Escherichia coli B / ATCC 11303]; n-dodecanoyl-CoA + sn-glycerol 3-phosphate -> CoA + 1-n-dodecanoyl-sn-glycerol 3-phosphate (i.e. lauroyl-CoA, poor substrate) [Escherichia coli, Escherichia coli B / ATCC 11303]; oleoyl-CoA + sn-glycerol 3-phosphate -> CoA + 1-oleoyl-sn-glycerol 3-phosphate [Escherichia coli]; palmitoleoyl-CoA + sn-glycerol 3-phosphate -> CoA + 1-palmitoleoyl-sn-glycerol 3-phosphate [Escherichia coli]; palmitoyl-CoA + sn-glycerol 3-phosphate -> CoA + 1-palmitoyl-sn-glycerol 3-phosphate (i.e. n-hexadecanoyl-CoA, best substrate) [Escherichia coli, Escherichia coli B / ATCC 11303]; stearoyl-CoA + sn-glycerol 3-phosphate -> CoA + 1-stearoyl-sn-glycerol 3-phosphate [Escherichia coli]
Metals and ions: KCl [Escherichia coli]
Localisation: plasma membrane [Escherichia coli]